Proposed mechanism via which Cdt induces p21CIP1/WAF1-dependent apoptosis
The Cell-Cycle Regulatory Protein p21CIP1/WAF1 Is Required for Cytolethal Distending Toxin (Cdt)-Induced Apoptosis. Bruce J. Shenker, et al. Pathogens. 2020 Jan;9(1):38. PMC7168616, Figure 7

Overview of the proposed mechanism via which Cdt induces p21CIP1/WAF1-dependent apoptosis. Based upon the data presented in this paper, the proposed pathway of Cdt-induced p21CIP1/WAF1-dependent apoptosis is shown with red arrows. The dotted line shows the proposed relationship between Akt and the putative downstream target, p21CIP1/WAF1.

Text mining of the figure suggests these Homo sapiens genes: BID, AKT2, AKT3, AKT1, CDKN1A, BAX, PIK3CA, PIK3CG, PIK3R3, PIK3R4, PIK3CB, PIK3CD, PIK3R5, PIK3R6, HSP90B1, TRAP1, HSP90AB1
